Organism: Serratia proteamaculans (strain 568)

Sub-pathway: L-valine from pyruvate
Step 2 of 4: Ketol-acid reductoisomerase (NADP(+)), gene ilvC (Spro_4751), UniProt A8GL54, EC 1.1.1.86
  (2R)-2,3-dihydroxy-3-methylbutanoate + NADP(+) = (2S)-2-acetolactate + NADPH + H(+) [RHEA:22068]
  (2R,3R)-2,3-dihydroxy-3-methylpentanoate + NADP(+) = (S)-2-ethyl-2-hydroxy-3-oxobutanoate + NADPH + H(+) [RHEA:13493]
  Cofactors: Mg(2+)
  Function: Involved in the biosynthesis of branched-chain amino acids (BCAA). Catalyzes an alkyl-migration followed by a ketol-acid reduction of (S)-2-acetolactate (S2AL) to yield (R)-2,3-dihydroxy-isovalerate. In the isomerase reaction, S2AL is rearranged via a Mg-dependent methyl migration to produce 3-hydroxy-3-methyl-2-ketobutyrate (HMKB). In the reductase reaction, this 2-ketoacid undergoes a metal-dependent reduction by NADPH to yield (R)-2,3-dihydroxy-isovalerate.
  Evidence for the pathway: by sequence model
Step 3 of 4: Dihydroxy-acid dehydratase, gene ilvD (Spro_4757), UniProt A8GL60, EC 4.2.1.9
  (2R)-2,3-dihydroxy-3-methylbutanoate => 3-methyl-2-oxobutanoate + H2O [RHEA:24809]
  (2R,3R)-2,3-dihydroxy-3-methylpentanoate => (S)-3-methyl-2-oxopentanoate + H2O [RHEA:27694]
  Cofactors: [2Fe-2S] cluster, Mg(2+)
  Evidence for the pathway: by sequence model

Pathway: L-valine biosynthesis (amino-acid biosynthesis) in Serratia proteamaculans (strain 568).
